# miR-22

Organism: Homo sapiens
Source: miRTarBase
Content: experimentally tested microRNA to target interactions; genes are those of the organism named

Repressed targets with strong evidence (1):
- CDC6 (cell division cycle 6): Luciferase reporter assay, Western blotting, Microarray, qRT-PCR, RNA pull down assay (site GGCAGCU); PMID 37501932
